LuxR family transcriptional regulator, capsular biosynthesis positive transcription factor
KEGG ortholog K07781
Symbol: rcsA

Pathways
* Two-component system (map02020)
* Quorum sensing (map02024)
* Biofilm formation - Escherichia coli (map02026)

Functional classification
* KEGG Orthology (KO) > Brite Hierarchies > Protein families: genetic information processing > Transcription factors
* Transcription factors > Prokaryotic type > Helix-turn-helix > LuxR family

Genes in model organisms
* Escherichia coli K-12 MG1655: rcsA

Cross-references
* COG: COG2771 COG2197

References
* Sledjeski D and Gottesman S. A small RNA acts as an antisilencer of the H-NS-silenced rcsA gene of Escherichia coli. Proc Natl Acad Sci U S A 92:2003-7 (1995) PMID:7534408
